REG2 (SGD:S000000254)
Organism: Saccharomyces cerevisiae S288C
Type: Gene Ontology causal activity model

Annotated activities:
- REG2 acts in cellular response to glucose stimulus [mutant phenotype: PMID 10821175, PMID 8649403]
- REG2 has protein phosphatase regulator activity; causally upstream of or within regulation of cellular response to glucose starvation; input GLC7 [direct assay, mutant phenotype: PMID 8649403]
Other statements:
- REG2 (part of protein phosphatase type 1 complex) [physical interaction: PMID 8649403]